# MAP3K6
Type: protein
Organism: Homo sapiens
Identifier: O95382
Protein name: Mitogen-activated protein kinase kinase kinase 6

Curated causal relations that act on it:
- MAP3K5 (Mitogen-activated protein kinase kinase kinase 5) stabilizes MAP3K6 by binding.
  Evidence (PMID 17210579; Homo sapiens, HEK-293 cell): C-terminal region of ASK1 binds to ASK2 and inhibits the degradation of ASK2
- MAP3K6 (Mitogen-activated protein kinase kinase kinase 6) up-regulates the activity of MAP3K6 by phosphorylation at Thr806 (GITPCTEtFTGTLQY).
  Evidence (PMID 17210579; Homo sapiens): These results suggested that the induction of ASK2 phosphorylation in the presence of ASK1 is the consequence of autophosphorylation of ASK2. ASK1 thus appears to not only support the effective protein expression but also confer the kinase activity to ASK2.